MNXR97070: Rxn12146

Reaction: 2-Deoxy-5-keto-D-gluconic acid = 2d5kg c
Not balanced or not checked.
Compounds:
- 2-Deoxy-5-keto-D-gluconic acid (MNXM1102165; biggM:d5kg)
- 2d5kg c (MNXM147758; biggM:2d5kg)

The same reaction in each source database:
- BiGG D5KGI (Rxn12146): 2-Deoxy-5-keto-D-gluconic acid = 2d5kg c
